(glucosyl)LPS α-1,3-glucosyltransferase 	 (Lipopolysaccharide 1,3-galactosyltransferase, rfaI, UniProt P27128)

Organism: Escherichia coli K-12
EC: 2.4.1.44

Function:
Involved in transferase activity, transferring glycosyl groups. UDP-galactose + lipopolysaccharide = UDP + 3- alpha-D-galactosyl-[lipopolysaccharide glucose].

Reactions catalysed:
galactosyl-glucosyl-(heptosyl)3-Kdo2-lipid A-bisphosphate 	 + Uridine diphosphate glucose => UDP + Hydrogen Ion + galactosyl-(glucosyl)2-(heptosyl)3-Kdo2-lipid A-bisphosphate